Pathway: polypeptide chain elongation
Organism: Sclerotinia sclerotiorum (strain ATCC 18683 / 1980 / Ss-1) (White mold) (Whetzelinia sclerotiorum)

Class: Protein biosynthesis

Member: Elongation factor G, mitochondrial, gene mef1, UniProt A7EVV9
  Location: Mitochondrion
  Function: Mitochondrial GTPase that catalyzes the GTP-dependent ribosomal translocation step during translation elongation. During this step, the ribosome changes from the pre-translocational (PRE) to the post-translocational (POST) state as the newly formed A-site-bound peptidyl-tRNA and P-site-bound deacylated tRNA move to the P and E sites, respectively. Catalyzes the coordinated movement of the two tRNA molecules, the mRNA and conformational changes in the ribosome.
  Evidence for the pathway: by sequence model
